Interleukin-21 signaling

Organism: Homo sapiens
Source: Reactome R-HSA-9020958; GO: interleukin-21-mediated signaling pathway (GO:0038114)

Interleukin-21 (IL21) is a pleiotropic cytokine with four alpha-helical bundles. It is produced primarily by natural killer T cells, T follicular helper cells and TH17 cells, with lower levels of production by numerous other populations of lymphohaematopoietic cells (Spolski & Leonard 2014). IL21 binds Interleukin-21 receptor (IL21R, NILR) and Cytokine receptor common subunit gamma (IL2RG, GammaC).
IL21R has significant homology with the class I cytokine receptors Interleukin-2 receptor subunit beta (IL2RB) and Interleukin-4 receptor subunit alpha (IL4R) and was predicted to similarly form a complex with IL2RG. IL21R dimers can weakly bind and signal in response to IL21 but IL21 generates a much stronger response when IL21R is combined with IL2RG, which is required for a fully signaling capable IL21 receptor complex (Ozaki et al. 2000, Asao et al. 2001, Habib et al. 2002). IL21R can bind Janus kinase 1 (JAK1) (Ozaki et al. 2000) but IL2RG is required for IL21 induced signaling (Asao et al. 2001). The heteromeric IL21 receptor complex can activate JAK1, JAK3, Signal transducer and activator of transcription 1 (STAT1), STAT3, STAT4 and STAT5, depending on the cell type. In cultured T-cells IL21 induced phosphorylation of JAK1, JAK3, STAT1, STAT3 and weakly STAT5 (Asao et al. 2001). In primary CD4+ T cells IL21 induced the phosphorylation of STAT1 and STAT3 but not STAT5, whereas IL2 induced the phosphorylation of STAT5 and STAT1 but not STA3 (Bennet et al. 2003). IL21 stimulation of primary splenic B cells and the pro-B-cell line Ba-F3 induced the activation of JAK1, JAK3 and STAT5 (Habib et al. 2002). In primary human NK cells or the NK cell line NK-92, IL21 induced the activation of STAT1, STAT3, and STAT4 but not STAT5 (Strengell et al. 2002, 2003). IL21 activated STAT1 and STAT3 in human monocyte-derived macrophages (Vallières & Girard 2017).
References, PMID: 24751819, 12517932, 12759422, 12244150, 11418623, 11016959, 12093291, 27774606

Part of: Interleukin-2 family signaling

Steps in order:

1. IL21 binds IL21R:JAK1
Inputs: IL21R:JAK1 [plasma membrane] + IL21 [extracellular region]
Outputs: IL21:IL21R:JAK1 [plasma membrane]
Interleukin-21 (IL21) is a pleiotropic cytokine with four alpha-helical bundles. It is produced primarily by natural killer T cells, T follicular helper cells and TH17 cells, with lower levels of production by numerous other populations of lymphohaematopoietic cells (Spolski & Leonard 2014). IL21 binds Interleukin-21 receptor (IL21R, NILR) and Cytokine receptor common subunit gamma (IL2RG, GammaC).
IL21R has significant homology with the class I cytokine receptors Interleukin-2 receptor subunit beta (IL2RB) and Interleukin-4 receptor subunit alpha (IL4R) and was predicted to similarly form a complex with IL2RG. IL21R dimers can weakly bind and signal in response to IL21 but IL21 generates a much stronger response when IL21R is combined with IL2RG, which is required for a fully signaling capable IL21 receptor complex (Ozaki et al. 2000, Asao et al. 2001, Habib et al. 2002). IL21R can bind Janus kinase 1 (JAK1) (Ozaki et al. 2000) but IL2RG is required for IL21 induced signaling (Asao et al. 2001). The heteromeric IL21 receptor complex can activate JAK1, JAK3, Signal transducer and activator of transcription 1 (STAT1), STAT3, STAT4 and STAT5, depending on the cell type. In cultured T-cells IL21 induced phosphorylation of JAK1, JAK3, STAT1, STAT3 and weakly STAT5 (Asao et al. 2001). In primary CD4+ T cells IL21 induced the phosphorylation of STAT1 and STAT3 but not STAT5, whereas IL2 induced the phosphorylation of STAT5 and STAT1 but not STA3 (Bennet et al. 2003). IL21 stimulation of primary splenic B cells and the pro-B-cell line Ba-F3 induced the activation of JAK1, JAK3 and STAT5 (Habib et al. 2002). In primary human NK cells or the NK cell line NK-92, IL21 induced the activation of STAT1, STAT3, and STAT4 but not STAT5 (Strengell et al. 2002, 2003). IL21 activated STAT1 and STAT3 in human monocyte-derived macrophages (Vallières & Girard 2017).
This is a black-box event because the pre-association of IL21R with JAK1 is inferred from the constitutive association of JAKs with other interleukin receptor subunits such as IL2R.
Where:
  IL21R:JAK1 = complex of IL21R, JAK1
  IL21:IL21R:JAK1 = complex of IL21R:JAK1, IL21
References, PMID: 24751819, 12517932, 12759422, 12244150, 11418623, 11016959, 12093291, 27774606
Next: step 2

2. IL21:IL21R:JAK1 binds IL2RG:JAK3
Inputs: IL2RG:JAK3 + IL21:IL21R:JAK1
Outputs: IL21:IL21R:JAK1:IL2RG:JAK3
Compartment: plasma membrane
Interleukin-21 receptor (IL21R, NILR) can bind Janus kinase 1 (JAK1) (Ozaki et al. 2000) but little or no signaling occurs (Asao et al. 2001) unless IL21R is combined with IL2RG, which is required for a fully signaling capable IL21 receptor complex (Ozaki et al. 2000, Asao et al. 2001, Habib et al. 2002). The heteromeric IL21 receptor complex can activate JAK1 and JAK3.
This is a black box event because the pre-association of IL21R with JAK1 and of IL2RG with JAK3 is inferred from the mechanism of IL2 signaling.
Where:
  IL2RG:JAK3 = complex of JAK3, IL2RG
  IL21:IL21R:JAK1:IL2RG:JAK3 = complex of IL2RG:JAK3, IL21:IL21R:JAK1
References, PMID: 11418623, 11016959, 12093291
Follows, from another pathway: IL2RG binds JAK3 (in Interleukin-2 signaling)
Next: step 3

3. IL21 receptor JAK phosphorylation
Inputs: IL21:IL21R:JAK1:IL2RG:JAK3 [plasma membrane] + 2 ATP [cytosol]
Outputs: IL21:IL21R:p-Y-JAK1:IL2RG:p-Y-JAK3 [plasma membrane] + 2 ADP [cytosol]
The IL21 heteromeric receptor complex can activate JAK1 and JAK3 in response to Interleukin-21 (IL21), leading to JAK tyrosine phosphorylation (Asao et al. 2001, Habib et al. 2002).
This is a black box event because the mechanism leading to JAK phosphorylation is not established for this receptor complex.
Where:
  IL21:IL21R:p-Y-JAK1:IL2RG:p-Y-JAK3 = complex of IL21:IL21R:p-Y-JAK1, IL2RG:p-Y-JAK3
  IL21:IL21R:p-Y-JAK1 = complex of IL21, IL21R:p-Y-JAK1
  IL21R:p-Y-JAK1 = complex of p-JAK1 {O4'-phospho-L-tyrosine}, IL21R
  IL2RG:p-Y-JAK3 = complex of p-Y-JAK3, IL2RG
  p-Y-JAK3: with O4'-phospho-L-tyrosine
References, PMID: 11418623, 12093291
Next: step 4

4. IL21 receptor STAT binding
Inputs: IL21:IL21R:p-Y-JAK1:IL2RG:p-Y-JAK3 [plasma membrane] + STAT1,STAT3,STAT4,STAT5 [cytosol]
Outputs: IL21:IL21R:p-Y-JAK1:IL2RG:p-Y-JAK3:STAT1,STAT3,STAT4,STAT5 [plasma membrane]
The IL21 receptor complex can activate Signal transducer and activator of transcription 1 (STAT1), STAT3, STAT4 and STAT5, depending on the cell type. In cultured T-cells IL21 induced phosphorylation of JAK1, JAK3, STAT1, STAT3 and weakly STAT5 (Asao et al. 2001). In primary CD4+ T cells IL21 induced the phosphorylation of STAT1 and STAT3 but not STAT5, whereas IL2 induced the phosphorylation of STAT5 and STAT1 but not STA3 (Bennet et al. 2003). IL21 stimulation of primary splenic B cells and the pro-B-cell line Ba-F3 induced the activation of JAK1, JAK3 and STAT5 (Habib et al. 2002). In primary human NK cells or the NK cell line NK-92, IL21 induced the activation of STAT1, STAT3, and STAT4 but not STAT5 (Strengell et al. 2002, 2003). IL21 activated STAT1 and STAT3 in human monocyte-derived macrophages (Vallières & Girard 2016).
This is a black-box event because STAT phosphorylation is assumed to involve STAT binding though this has not been demonstrated for this receptor complex. In addition the mechanism that brings about STAT binding to the receptor, which presumably involves receptor tyrosine phosphorylation, is unclear.
Where:
  STAT1,STAT3,STAT4,STAT5 = any of STAT1, STAT3, STAT4, STAT5
  STAT5 = any of STAT5A, STAT5B
  IL21:IL21R:p-Y-JAK1:IL2RG:p-Y-JAK3:STAT1,STAT3,STAT4,STAT5 = complex of IL21:IL21R:p-Y-JAK1:IL2RG:p-Y-JAK3, STAT1,STAT3,STAT4,STAT5
References, PMID: 12517932, 12759422, 12244150, 11418623, 12093291, 27774606
Next: step 5

5. IL21 receptor STAT phosphorylation
Inputs: IL21:IL21R:p-Y-JAK1:IL2RG:p-Y-JAK3:STAT1,STAT3,STAT4,STAT5 [plasma membrane] + 2 ATP [cytosol]
Outputs: IL21:IL21R:p-Y-JAK1:IL2RG:p-Y-JAK3:p-Y701-STAT1,p-Y705-STAT3,p-Y693-STAT4,(p-Y694-STAT5A,p-Y699-STAT5B) [plasma membrane] + 2 ADP [cytosol]
The IL21R:IL2RG complex can activate Signal transducer and activator of transcription 1 (STAT1), STAT3, STAT4 and STAT5, depending on the cell type. In cultured T-cells IL21 induced phosphorylation of JAK1, JAK3, STAT1, STAT3 and weakly STAT5 (Asao et al. 2001). In primary CD4+ T cells IL21 induced the phosphorylation of STAT1 and STAT3 but not STAT5, whereas IL2 induced the phosphorylation of STAT5 and STAT1 but not STA3 (Bennet et al. 2003). IL21 stimulation of primary splenic B cells and the pro-B-cell line Ba-F3 induced the activation of JAK1, JAK3 and STAT5 (Habib et al. 2002). In primary human NK cells or the NK cell line NK-92, IL21 induced the activation of STAT1, STAT3, and STAT4 but not STAT5 (Strengell et al. 2002, 2003). IL21 activated STAT1 and STAT3 in human monocyte-derived macrophages (Vallières & Girard 2016).
Where:
  IL21:IL21R:p-Y-JAK1:IL2RG:p-Y-JAK3:p-Y701-STAT1,p-Y705-STAT3,p-Y693-STAT4,(p-Y694-STAT5A,p-Y699-STAT5B) = complex of IL21:IL21R:p-Y-JAK1:IL2RG:p-Y-JAK3, p-Y701-STAT1, p-Y705-STAT3,p-Y693-STAT4,(p-Y694-STAT5A,p-Y699-STAT5B)
  p-Y701-STAT1, p-Y705-STAT3,p-Y693-STAT4,(p-Y694-STAT5A,p-Y699-STAT5B) = any of p-Y701-STAT1(1-750), p-Y705-STAT3(1-770), p-STAT4 {O4'-phospho-L-tyrosine at 693}, (p-Y694-STAT5A,p-Y699-STAT5B)
  p-Y701-STAT1(1-750): with O4'-phospho-L-tyrosine at 701
  p-Y705-STAT3(1-770): with O4'-phospho-L-tyrosine at 705
  (p-Y694-STAT5A,p-Y699-STAT5B) = any of p-Y694-STAT5A, p-Y699-STAT5B
  p-Y694-STAT5A: with O4'-phospho-L-tyrosine at 694
  p-Y699-STAT5B: with O4'-phospho-L-tyrosine at 699
References, PMID: 12517932, 12759422, 12244150, 11418623, 12093291, 27774606

Genes (10): IL21, IL21R, IL2RG, JAK1, JAK3, STAT1, STAT3, STAT4, STAT5A, STAT5B